Citric acid monohydrate
KEGG compound C12649

## Properties
  Formula: C6H8O7. H2O
  Exact mass: 210.0376
  Mol weight: 210.1388

## Comment
  Same as: D01222

## Cross-references
  CAS: 5949-29-1
  PubChem: 583039
  ChEBI: 31404
  NIKKAJI: J231.624B
